MNXR169454: reaction in the MetaNetX namespace

Reaction: N-(15S)-hydroperoxy-(5Z,8Z,11Z,13E)-eicosatetraenoyl-alanine = N-(5Z,8Z,11Z,14Z)-eicosatetraenoyl-L-alanine + O2
Mass and charge balanced.
Compounds:
- N-(15S)-hydroperoxy-(5Z,8Z,11Z,13E)-eicosatetraenoyl-alanine (MNXM163449; chebi:132077), C23H36NO5, charge -1, SMILES CCCCC[C@@H](/C=C/C=C\C/C=C\C/C=C\CCCC(=O)N[C@@H](C)C(=O)[O-])OO
- N-(5Z,8Z,11Z,14Z)-eicosatetraenoyl-L-alanine (MNXM63640; chebi:132071), C23H36NO3, charge -1, SMILES CCCCC/C=C\C/C=C\C/C=C\C/C=C\CCCC(=O)N[C@@H](C)C(=O)[O-]
- O2 (MNXM735438; chebi:15379), O2, charge 0, SMILES O=O

The same reaction in each source database:
- Rhea 50184: N-(5Z,8Z,11Z,14Z)-eicosatetraenoyl-L-alanine + O2 = N-(15S)-hydroperoxy-(5Z,8Z,11Z,13E)-eicosatetraenoyl-alanine
